# MICOS complex subunit MIC27
KEGG ortholog K17789
Symbol: MIC27

[Functional classification]
- KEGG Orthology (KO) > Brite Hierarchies > Protein families: genetic information processing > Mitochondrial biogenesis
- Mitochondrial biogenesis > Mitochondrial protein import machinery > Inner mambrane > MICOS complex (yeast)

[Genes in model organisms]
- Saccharomyces cerevisiae (budding yeast): MIC27

[References]
- von der Malsburg K et al. Dual role of mitofilin in mitochondrial membrane organization and protein biogenesis. Dev Cell 21:694-707 (2011) doi:10.1016/j.devcel.2011.08.026
